A lipid-related gene of Drosophila melanogaster (LIPID MAPS Proteome Database).

Similarity: Belongs to the OSBP family. {ECO:0000256 RuleBase:RU003844}.
GO process: lipid transport (IEA)
Domains: Oxysterol-binding protein; Oxysterol-binding protein, conserved site

Name of this entry: CG1513, CG1513 gene product from transcript CG1513-RA (Drosophila melanogaster).